MNXR104139: reaction in the MetaNetX namespace

Reaction: 2 CMP + De-Fuc form of PA6 = 2 CMP-N-acetyl-beta-neuraminate + De-Fuc form of PA6
Not balanced or not checked.
Compounds:
- CMP (MNXM1103302; chebi:60377), C9H12N3O8P, charge -2, SMILES NC1=NC(=O)N([C@@H]2O[C@H](COP(=O)([O-])[O-])[C@@H](O)[C@H]2O)C=C1
- De-Fuc form of PA6 (MNXM7256; biggM:s2l2n2m2masn)
- CMP-N-acetyl-beta-neuraminate (MNXM1103953; chebi:57812), C20H29N4O16P, charge -2, SMILES CC(=O)N[C@H]1[C@H]([C@H](O)[C@H](O)CO)O[C@](OP(=O)([O-])OC[C@H]2O[C@@H](N3C=CC(N)=NC3=O)[C@H](O)[C@@H]2O)(C(=O)[O-])C[C@@H]1O
- De-Fuc form of PA6 (MNXM164724; biggM:l2n2m2masn)

The same reaction in each source database:
- BiGG S23TN2g: 2 H+ + 2 CMP C9H12N3O8P + De-Fuc form of PA6 = 2 CMP-N-acetylneuraminate + De-Fuc form of PA6
